Phosphatidylserine biosynthesis in Drosophila melanogaster (Fruit fly)

Class: Phospholipid metabolism

Member: Phosphatidylserine synthase, gene Pss, UniProt Q9VPD3, EC 2.7.8.29
  a 1,2-diacyl-sn-glycero-3-phosphoethanolamine + L-serine = a 1,2-diacyl-sn-glycero-3-phospho-L-serine + ethanolamine [RHEA:27606] PMID:31869331
  Location: Endoplasmic reticulum membrane; Multi-pass membrane protein
  Evidence for the pathway: experimental (PMID:31869331)
